Candidate Homo sapiens genes, from OCR of the figure and alias matching: ACSL1, ALG10B, GPAT4, PAF1, SPATA7, FANCE, GPAT2, LPA, FANCD2, CISH, DGAT1

Caption: The potential regulation pathway of the genes associated with OB morphology, oil content and FA compositions. (A) FAs biosynthetic and Acyl-CoA pool formation; (B) a schematic model of mature oil body surrounded by OB-membrane proteins; (C) a simple Schematic Model of cell division, growth, proliferation. The black characters indicate genes detected in previous studies, the red characters indicate the candidate genes in this study. The blue dotted materials indicate the combine between genes in different classification. The Blue materials indicate the combine between genes in same classification. The double-headed arrows indicate genes underlying different QTLs which affect the same trait with opposite additive effect at the same time based on the WinQTLcart2.5 and QTLNetwork_2.0 results (not the combined results of the two). Different colors denote different traits as the bar showed at the lower right corner of the picture. The abbreviations of gene name are same with Table .
Paper: Identification of the Relationship between Oil Body Morphology and Oil Content by Microstructure Comparison Combining with QTL Analysis in Brassica napus. Jianwei Gu, et al. Front Plant Sci. 2016;7:1989. PMC5216053, Figure 7
Pathway figure: Potential regulation pathway of the genes associated with OB morphology, oil content and FA compositions
